# Prkab1, protein kinase, AMP-activated, beta 1 non-catalytic subunit (Rattus norvegicus)

Lipid-related gene in the LIPID MAPS Proteome Database (LMP012798). Gene ID 83803. UniProt P80386.

Alternate names: 5'-AMP-activated protein kinase subunit beta-1; AMPKb; AMPK beta-1 chain; AMPK subunit beta-1; 5-AMP-activated protein kinase beta subunit; 5'-AMP-activated protein kinase, beta subunit; 5'-AMP-activated protein kinase 40 kDa subunit;
Map Location: 12q16
Summary: may facilitate the association of the heterotrimeric AMP-activated protein kinase; may phosphorylate and inactivate enzymes involved in lipid metabolism; may play a role in response to metabolic stress [RGD, Feb 2006]
Function: Non-catalytic subunit of AMP-activated protein kinase (AMPK), an energy sensor protein kinase that plays a key role in regulating cellular energy metabolism. In response to reduction of intracellular ATP levels, AMPK activates energy-producing pathways and inhibits energy-consuming processes: inhibits protein, carbohydrate and lipid biosynthesis, as well as cell growth and proliferation. AMPK acts via direct phosphorylation of metabolic enzymes, and by longer-term effects via phosphorylation of transcription regulators. Also acts as a regulator of cellular polarity by remodeling the actin cytoskeleton; probably by indirectly activating myosin. Beta non-catalytic subunit acts as a scaffold on which the AMPK complex assembles, via its C-terminus that bridges alpha (PRKAA1 or PRKAA2) and gamma subunits (PRKAG1, PRKAG2 or PRKAG3).
Ptm: Phosphorylated when associated with the catalytic subunit (PRKAA1 or PRKAA2). Phosphorylated by ULK1; leading to negatively regulate AMPK activity and suggesting the existence of a regulatory feedback loop between ULK1 and AMPK. {ECO:0000269 PubMed:11171104, ECO:0000269 PubMed:12764152, ECO:0000269 PubMed:21460634, ECO:0000269 PubMed:9305909}.
Similarity: Belongs to the 5'-AMP-activated protein kinase beta subunit family
Subunit: AMPK is a heterotrimer of an alpha catalytic subunit (PRKAA1 or PRKAA2), a beta (PRKAB1 or PRKAB2) and a gamma non- catalytic subunits (PRKAG1, PRKAG2 or PRKAG3). Interacts with FNIP1 and FNIP2
Tissue Specificity: Highly expressed in kidney, heart, white adipose tissue, lung and spleen.
KEGG pathways: Adipocytokine signaling pathway; AMPK signaling pathway; Circadian rhythm; FoxO signaling pathway; Hypertrophic cardiomyopathy (HCM); Insulin signaling pathway; Non-alcoholic fatty liver disease (NAFLD); Oxytocin signaling pathway
Reactome pathways: Activation of PPARGC1A (PGC-1alpha) by phosphorylation; Energy dependent regulation of mTOR by LKB1-AMPK; IGF1R signaling cascade; Insulin receptor signalling cascade; IRS-mediated signalling; IRS-related events; IRS-related events triggered by IGF1R; Membrane Trafficking; Mitochondrial biogenesis; mTOR signalling; Organelle biogenesis and maintenance; PI3K Cascade; PKB-mediated events; Regulation of AMPK activity via LKB1; Regulation of Rheb GTPase activity by AMPK; Signaling by Insulin receptor; Signaling by Type 1 Insulin-like Growth Factor 1 Receptor (IGF1R); Signal Transduction; Translocation of GLUT4 to the plasma membrane
GO function: protein kinase activity (IEA); protein kinase binding (IPI)
GO process: fatty acid biosynthetic process (IEA); positive regulation of gene expression (IEA); protein heterooligomerization (IDA); regulation of catalytic activity (IDA)
GO component: AMP-activated protein kinase complex (IDA); nucleus (IEA); protein complex (IDA)
Domains: Association with the SNF1 complex (ASC) domain; Immunoglobulin E-set